DHCR24 (Homo sapiens): relations recorded in Comparative Toxicogenomics Database
This database curates links between chemicals and genes. Its gene-to-gene pairs are inferred by rule, often only because both genes are linked to the same chemical, so the cited papers may not show a direct effect.

DHCR24 catalyses a step that precedes the step catalysed by ABCA1 [PMID 20372816, 23042211]; ABCG1 [PMID 20372816, 23042211]; APOA1 [PMID 12531903, 20056921, 23042211]; CES1 [PMID 8049197, 11015575, 12773168, 23042211]; CYP11A1 [PMID 10888668, 11226075, 16054388, 16199348, 19900470, 23042211]; CYP27A1 [PMID 8078928, 8443234, 8496670, 9215552, 9660774, 11408283 and 9 more]; CYP3A4 [PMID 23042211]; CYP46A1 [PMID 6833883, 10377398, 11519011, 11969205, 14640697, 17015489 and 6 more]; CYP7A1 [PMID 1175606, 2384150, 6833883, 7925343, 11013305, 11519011 and 11 more]; FGFR4 [PMID 15750181, 23042211]; LCAT [PMID 4847537, 23042211]; NPC1 [PMID 16174794, 23042211]; TMEM97 [PMID 18070364, 23042211].
DHCR24 changes the state of CASP3 [PMID 23042211, 28275691, 35385781]; CLEC4E [PMID 23042211, 26296894]; NR1I3 [PMID 16051528, 23042211]; PPARA [PMID 11779144, 23042211]; PTK2 [PMID 23042211, 35385781]; RXRA [PMID 11779144, 23042211]; SREBF1 [PMID 11519011, 23042211, 27324795]; SREBF2 [PMID 11519011, 23042211, 27324795]; VDR [PMID 16051528, 23042211].
DHCR24 controls consumption of desmosterol [PMID 6833883, 11519011, 17015489, 17984220, 18216769, 19520779 and 2 more].
DHCR24 controls production of cholesterol [PMID 6833883, 11519011, 17015489, 17984220, 18216769, 19520779 and 2 more].
DHCR24 has its expression controlled by AR [PMID 16020662]; CYP2B6 [PMID 22101211]; FGF2 [PMID 37664457]; INS [PMID 28628672]; SULT2A1 [PMID 22101211].
DHCR24 is affected by 17beta-estradiol [PMID 15585566, 18260696, 20826375, 23373633, 32186404]; 17beta-hydroxy-5alpha-androstan-3-one [PMID 17094431, 29458080, 29581250]; 2,2',4,4'-Tetrabromodiphenyl ether [PMID 25305463]; 2,3,7,8-tetrachlorodibenzodioxine [PMID 17555868, 19770486, 21215274]; 2,3-bis(4-hydroxyphenyl)propionitrile [PMID 15585566]; 3-isobutyl-1-methyl-7H-xanthine [PMID 28628672]; 5-aza-2'-deoxycytidine [PMID 23300844]; 8-Br-cAMP [PMID 22079614]; Archazolid B [PMID 25218289]; Bisphenol B [PMID 34186270]; Copper [PMID 20971185]; Gold [PMID 28433809, 36057382]; N(alpha)-methyl-L-tryptophan [PMID 31054353]; Polystyrenes [PMID 25102311]; Selenium [PMID 19244175]; T-2 toxin [PMID 31299295, 31863870, 34581912]; Yessotoxin [PMID 30679557]; acrolein [PMID 32699268]; acrylamide [PMID 32763439]; aflatoxin B1 [PMID 27153756, 30157460]; alpha-pinene [PMID 32699268]; atrazine [PMID 22378314]; benzatropine [PMID 34122009]; benzo[a]pyrene [PMID 20064835, 26238291, 27901495, 32234424]; bisphenol A [PMID 20826375, 25181051, 29275510, 30903817, 32145629, 32156529 and 2 more].
DHCR24 is affected by bisphenol F [PMID 34186270]; bleomycin A5 [PMID 21040473]; butanal [PMID 26079696]; cadmium sulfide [PMID 27866839]; calcitriol [PMID 26485663]; cerium trichloride [PMID 28954213]; cetrorelix [PMID 18160741]; cisplatin [PMID 23300844, 27392435, 27594783]; clozapine [PMID 34122009]; cobalt dichloride [PMID 19320972, 24386269]; copper(II) sulfate [PMID 19549813]; cyclosporin A [PMID 19770486, 20106945, 25562108, 27344345]; cytarabine [PMID 21198554]; dehydroepiandrosterone [PMID 17094431]; desogestrel [PMID 18160741]; dexamethasone [PMID 25047013, 28628672]; dinophysistoxin 1 [PMID 28939011]; dioxygen [PMID 26516004, 27103661]; diuron [PMID 35967413]; dutasteride [PMID 17636412]; ethyl methanesulfonate [PMID 23649840]; flame retardant [PMID 19858236]; fluoxetine [PMID 37386098]; formaldehyde [PMID 23649840]; gallic acid [PMID 34408198].
DHCR24 is affected by genistein [PMID 15378649, 32186404]; glycidyl methacrylate [PMID 36641056]; indometacin [PMID 28628672]; isotretinoin [PMID 20436886]; ivermectin [PMID 32959892]; lucanthone [PMID 21148553]; methyl methanesulfonate [PMID 23649840, 26011545]; methylarsonous acid [PMID 24625837]; mono(2-ethylhexyl) phthalate [PMID 23360888]; nebivolol [PMID 17467819]; nickel dichloride [PMID 17312168]; ozone [PMID 23033980, 32699268]; paracetamol [PMID 29067470]; paraquat [PMID 23315990]; pentanal [PMID 26079696]; perfluorooctane-1-sulfonic acid [PMID 36864359]; perfluorooctanoic acid [PMID 26879310]; poly(ethylene imine) [PMID 28433809]; potassium dichromate [PMID 23718831]; quercetin [PMID 21632981]; raloxifene hydrochloride [PMID 15585566]; silicon dioxide [PMID 23623845, 23806026, 25895662]; simvastatin [PMID 21987590]; sodium arsenite [PMID 33939924, 34032870]; sulindac sulfide [PMID 16184548].
DHCR24 is affected by sunitinib [PMID 31533062]; testosterone enanthate [PMID 18160741]; thapsigargin [PMID 22378314]; thimerosal [PMID 27188386]; torkinib [PMID 30679557]; tunicamycin [PMID 22378314, 29453283]; valproic acid [PMID 21427059, 23179753, 24383497, 24935251, 27188386]; volatile organic compound [PMID 32699268]; vorinostat [PMID 27188386].
DHCR24 is in a complex with CAPRIN1.